Relations of Homo sapiens MDS2 in Comparative Toxicogenomics Database, through Pathway Commons

MDS2 is affected by Arsenic [PMID 25304211]; benzo[a]pyrene [PMID 27901495]; bisphenol A [PMID 31601247]; hydralazine [PMID 17183730]; valproic acid [PMID 17183730].